Pathway figure: Summary of the endoplasmic reticulum (ER) stress responses.ER stress conditions activate the unfolded protein response (UPR) to promote expression of chaperones and ER-associated degradation (ERAD) factors that rescue ER function
Paper: Tetrahydrohyperforin (IDN5706) targets the endoplasmic reticulum for autophagy activation: potential mechanism for Alzheimer's disease therapy. Alexis González, et al. Neural Regen Res. 2016 Feb;11(2):242-243. PMC4810985, F2

Caption: Summary of the endoplasmic reticulum (ER) stress responses.ER stress conditions activate the unfolded protein response (UPR) to promote expression of chaperones and ER-associated degradation (ERAD) factors that rescue ER function. Moreover, ER stress induces the formation of autophagosomes at the ER, a pathway named as ER-related autophagy, dependent on the recruitment of Atg5 and LC3-II. In addition, it triggers the biogenesis of EDEMosomes, a pathway known as ERAD tuning.
